Regulon: LSM1 regulon
Organism: Saccharomyces cerevisiae S288c
Source: YEASTRACT+ (part 3 of 5)
Targets: 3964 genes: 0 with DNA binding evidence, 3964 with expression evidence, 0 with both
Sign: positive means that the factor raises the gene's expression
Systematic name: YJL124C
Product: Lsm1p

DMA1, COX23, LSM12, CIA2, EPT1, FUR1, ECM14, IGO2, ARO9, SPS100, CRP1, MRPL6, REC104, NMD3, CTR2, SVP26, IKI1, ERG9, CTF8, LNP1, AIM18, RPN10, PPX1, SET5, CRG1,
AIM20, COA1, CCT2, YIL141W, AXL2, TPM2, OM45, FKH1, RRT14, AYR1, QDR2, SDP1, HPM1, YIL108W, FMC1, RSM25, AIM19, SEC28, MAM33, RNR3, ARC15, GPP1, MMF1, AGE2, GVP36,
APQ12, CAP2, EMC5, ATG45, RPB3, HIS6, SNL1, TIR3, NAS2, BET1, CFD1, AIM21, DJP1, IST3, PRI1, DSN1, SQT1, SEC11, LYS1, YJL218W, PEX2, NUC1, ECM25, MNN5, GON7,
MNN11, ATP12, PFD1, ATG27, KRE9, TOH1, QCR8, CIS3, TIM17, RPB4, LCB3, AIM23, MTC1, ASF1, CCT7, PAM16, PHS1, MRPL49, APS3, CCT3, RPC17, YJL009W, CCT8, SYS1, COX16,
PRE3, MHO1, TDH2, SPC1, PEX39, GPI14, YJR015W, MDE1, CPR7, PET191, POL32, CYC1, RPA12, ARP3, YAE1, RFC2, HAM1, OPI3, MOG1, HOC1, CDC11, MIR1, YJR079W, AIM24, ACF4,
YJR084W, TMH11, STE18, YJR087W, EMC2, RPL43B, JJJ3, RSM26, RSM7, YJR114W, TDA4, STE24, ILM1, DMO1, ATP2, YJR124C, ENT3, STR2, XPT1, TIM8, YJR142W, MGM101, DAN1, YRA2, SAC1,
TRP3, EMC3, ADD66, EAP1, MNN4, YKT6, MIA40, MST1, SDS22, ACP1, FAT3, MTR2, STE3, ZRT3, EBP2, MRPL38, YKL169C, MRP49, PIR1, RPS27A, NNR2, MCR1, SDH1, RPT1, MRP8,
SDH3, MRPL31, CMC1, SHE2, PMU1, SRP21, SBA1, RAD27, ABF1, KTI12, UTP11, CWP2, CWP1, YJU3, YKL091C, CYT2, MDH1, PSG1, YNK1, YKL066W, YET1, MPE1, ANR2, PRI2, PTM1,
YKL036C, UGP1, MAK11, SWD2, ATP7, ARC19, MRT4, CAP1, SFT1, MRP17, DID4, OSH6, MRPL13, MEH1, RSC4, YKR012C, PRY2, YPT52, MIC60, VPS51, GMH1, DID2, SPC34, SHB17, PLN1,
RHO4, TFA2, PAM17, CCP1, GPT2, BET3, AIM29, RPF2, DAD2, MRPL20, OMA1, SRP40, PTR2, SDH2, SSA2, POM33, HIF1, EMC6, SOF1, COX17, DRS1, DNM1, SSL1, PAM18, RLP24,
MEU1, IRC25, SDO1, SNF7, SED5, AAT2, RSC58, SMF3, COX12, FCF2, ERG3, FRS1, PER33, SPC3, FYV7, MEF1, SIC1, EMP46, GAA1, NYV1, ERG27, YLR101C, LCL2, CCW12, HOG1,
TML25, SRN2, DCN1, SMD3, PCD1, YLR162W, MAS1, UPS2, DPH5, CBF5, TFS1, SAM1, VTA1, TOS4, EMG1, SKG3, PEX13, HCR1, UPS1, NCW2, PWP1, NOP56, YLR198C, PBA1, YKE2,
COQ9, YLR202C, MSS51, QRI5, HMX1, SEC13, PNP1, CLB4, FRE1, CPR6, YLR217W, COA4, RSA3, UTP13, CDC42, LIP2, SSP120, GSY2, SEC22, DCS1, SMD2, NNT1, GUF1, GCD7, SEC72,
YLR294C, ATP14, YHC1, EXG1, HRI1, ATG39, MRPL15, CDC3, SFH1, TMA10, CHS5, DIC1, ORM2, ILV5, ATG33, YLR363W-A, SSQ1, ARC18, CSR1, CCW14, COX8, BLS1, INA1, PUN1, RPN13,
DIF1, CAR2, LSM3, MRPL4, GAB1, YLR460C, COX14, MSC1, RSC9, NDI1, CTK3, SEC65, CUE4, TSL1, VPS9, YML094C-A, GIM5, PRE8, ATP18, DUS1, CFF1, BET5, POB3, OGG1, SML1,
CMP2, RCF1, TSA1, YOX1, YML6, APT1, UNG1, TAF11, TRM9, ERV25, MRPL39, GLO1, YPT7, MIX17, AIM34, MVP1, TAF4, PLB2, ERG5, UBC7, MRPL3, YMR027W, FAR8, RSF1, EIS1,
MCM1, BUB2, FET3, ABF2, SEC14, YMR090W, AIP1, UTP15, PGM2, SPG4, MED11, FOL3, MGR3, NCW1, PKR1, RRB1, TIF34, SWP1, YIM1, NUP53, AIM36, MRPS8, PAI3, SIP18, FPY1,
SSO2, ADD37, MRPS17, SPG5, MRPL24, RPL36A, VTI1, RAD14, TOM40, ERG12, SCJ1, FSH2, MRPL44, MTF1, RNA1, TAF9, FAA4, GAD1, HOR7, COX7, TIF11, CUE1, PPA2, SCS7, AEP2,
MRPL33, GOT1, YMR294W-A, GSR1, LIP1, YMR304C-A, SCW10, NIP1, GLC8, ELP6, PRE5, YMR315W, SNZ2, RPD3, LEM3, KRE1, ATP11, RFA2, ZIM17, KRI1, MRPS18, BXI1, TOS6, PUS4, RFC3,
PCL1, MRPL10, GOR1, LYP1, YNL266W, IST1, YIF1, GIS2, TEX1, MRPL17, NRD1, NAR1, PDR16, SSU72, NNR1, YNL193W, MRPL19, MRPL22, PSD1, BNI5, PGA1, IGO1, CUZ1, GIM3, RPC31,
MFA2, NAM9, FYV6, TOM22, NRK1, ESBP6, MRP35, TOM70, DMA2, YNL114C, RPC19, NOP15, YNL109W, YNL108C, MIC27, OCA1, RAS2, END3, SWS2, MLF3, LAT1, TOM7, RPL9B, ARP5, POR1,
COX5A, COG5, YIP3, YNL040W, IDH1, NCE103, BCL1, HHT2, HHF2, KTR5, SAM50, PUB1, PBI2, SIS1, MRP7, RLP7, CIT1, LRO1, CSE2, SMM1, TIM23, RCF2, YNR021W, MRPL50, EGO4,
ARC35, MRPS12, RSM19, MRX15, COQ2, TRM112, MSO1, ESF2, YNR061C, MAN2, FRE7, DCP1, SPT20, PEX11, RRP40, CDC33, BSC6, VPS68, TRM11, HRP1, ZEO1, YOL107W, IZH4, COQ3, PHM7,
ATG19, ATP19, BRX1, DSC2, SDH5, NBA1, GPD2, YOL057W, GPM3, AIM39, DDR2, GSH2, NOP12, PRE6, SIL1, MDM38, IFM1, TSR4, TOS7, COQ10, CSI2, RPB11, PFA4, HSP10, SFM1,
TOM6, CKA2, CYT1, CDC21, UFE1, OST3, VPS21, ARF3, YOR102W, OST2, RPT5, GCY1, YOR121C, PFY1, LEO1, CAT5, YOR131C, IRC14, IDH2, PNO1, YOR146W, MRPL23, ISN1, PUP1, PET123,
GET4, DCS2, ALE1, GSP2, TUF1, TOA1, LIP5, MCA1, NOC2, RPB10, AIM41, RCN2, MCT1, DSC3, RPB8, ISU2, MGE1, RPL33B, SRL1, YOR248W, TUM1, TMA16, SEC63, RPT4, GCD1,
RPN8, FSF1, YTM1, TPO4, CAF20, YOR277C, HEM4, FSH3, PLP2, YOR282W, RDL2, YOR289W, RRS1, MUM3, MBF1, DGK1, SNC2, RPA43, PUT4, MSC6, SNX3, PRT1, PRE10, RAD17, ALD4,
FIT2, FIT3, SAM3, ATP15, DIM1, DIP5, YPL261C, CUB1, CLN2, CIN2, YAR1, SUI3, RVB2, CHP1, GRE1, CBP3, SRP72, ETL1, OXR1, APL5, POS5, RTC6, CBC2, MRPL40, COX10,
OYE3, SVS1, RRD2, ODC1, TAF14, HHO1, SPC29, RNY1, TFB2, MRP51, YPL113C, CAR1, YPL108W, MSD1, ELP4, INA17, MGR2, MSY1, PNG1, NOG1, YDC1, RPS9A, ATP4, TIM50, MFM1,
GRX5, KTR6, ARL3, MET31, PHO85, RMI1, SWI1, MRPS16, RET3, AIM45, TIF6, ATP20, CCL1, YOP1, HTS1, TIP41, TIF5, MSF1, YPR050C, MAK3, NHP6A, YPR053C, TFB4, ARO7, ROX1,
OPY2, YPR076W, MRL1, GRS2, RDS3, YPR099C, MRPL51, PRE2, YTH1, RPN7, RPC40, PIS1, YPR123C, CTR1, SCD6, NAT3, SPN1, TOM5, MSS18, RRP9, LOA1, YPR142C, RRP15, YPR148C, NCE102,
PIN3, CUR1, GPH1, RHO1, MRP2, YPR172W, BET2, PRP4, AOS1, SMX3, RPO26, MLC2, RPC82, QCR2, SCEI, ECM1, BOL3, PTA1, RBG1, POP5, SNC1, SAW1, CCR4, TPD3, FUN14,
ERP2, RFA1, SFT2, SCS22, MAP2, MRP21, CMC2, SHP1, PTH2, PTC3, PIN4, SEC17, COR1, PRE7, ERD2, MRPL16, YBL036C, HEK2, PET9, LSM2, NCL1, HAP3, LDB7, HTA2, HTB2,
COQ1, UGA2, HHF1, HHT1, YBR012C, GRX7, CPP1, POA1, SCO2, CDS1, PDX3, CSG2, SCO1, ATP3, REB1, RFS1, YBR053C, TRM7, NRG2, TIP1, BAP2, HSP26, RPG1, RFC5, POL30,
YJL067W, MPM1, DLS1, YJL064W, MRPL8, COA3, LOG1, TIM54, PEP8, TDH1, AIM22, TAD2, BET4, MAD2, YCL012C, EGO2, PCC1, YDR524C-B, IMP21, YER053C-A, YHR050W-A, DPI8, TAR1, YLR154W-B, HSK3,
YLR154C-G, RRT15, YLR361C-A, VMA9, MCO10, SPO24, MNC1, SUS1, YDR524W-C, CMI8, YER145C-A, DPC13, ATG44, MRA1, YAL059C-A, YBR056C-B, YEL034C-A, YEL020C-B, YER067C-A, YFR010W-A, YFR036W-A, YFR052C-A, YHL030W-A, YHR137C-A, YIL156W-A,
YIL142C-A, YIL021C-A, YIL020C-A, YKL156C-A, YKR035C, YLR154W-A, YLR163W-A, YLR437C-A, YOR073W-A, YPR160W-A, YPR160C-A

RNA-seq analysis - WT vs TF Deletion (indirect evidence; Loll-Krippleber 2017, PMID 28916784). Strain BY4741. Condition: Grown to mid-logarithmic phase in YPD and then treated with 200 mM hydroxyurea (HU), and sampled after 4h. Transcription factor gene deletion. Genes negatively regulated (1662):
YBR089W, TIM12, RXT2, YBR096W, CMD1, CBP6, MRPL36, SHE3, CKS1, YBR137W, ATG42, SUP45, MRPS9, ARA1, RPB5, CNS1, IFA38, TOS1, YSY6, ARL1, TYR1, POP7, SEC66, UMP1, ECM31,
EHT1, MBA1, MED8, KTR4, LDH1, FTH1, AME1, NGR1, MCX1, SWC5, YBR232C, PBP2, DAD3, ABD1, GPX2, ENP1, HIS7, MRPS5, DUT1, TRS20, TAE1, MIC12, MRPL37, SDH8, HSM3,
UBX7, PAF1, SAF1, MRPL27, YBR284W, APM3, BSD2, MAL33, MAL32, KRR1, MIC10, KAR4, SPB1, PBN1, LRE1, APA1, KTA1, POF1, GRX1, LSB5, MXR2, STE50, RRP7, BIK1, RNQ1,
FUS1, DCC1, CWH36, RER1, CDC10, MRPL32, RVS161, PET18, HSP30, SYP1, PHO87, IMG1, RSC6, THR4, CTR86, IMG2, FUB1, PAT1, TRX3, TUP1, CDC50, YDL241W, PHO13, GYP7, MFG1,
GCS1, SHS1, SHR3, NHP2, RTN2, MRPL11, RBS1, PPH22, INH1, DLD2, PAR32, YDL172C, UGX2, FAP7, CDC36, CDC9, ENT1, STE7, RPN5, YDL144C, CCT4, CRD1, BPL1, STF1, VCX1,
HNT1, EXP1, YFH1, NUP84, IWR1, RRP42, TMA17, MSS2, NSE4, QRI7, QRI1, GET3, BUG1, RPN6, SRP14, YDL086W, YDL085C-A, MDH3, YET3, COX9, PEX19, UBC9, PBP4, MRP10, MTF2,
NAT1, ARP2, RTK1, GPM2, RPN4, ERP3, NOP1, YDL012C, APC11, RPT2, PTC1, MED2, ATP16, MCD1, TRP1, YDR008C, MIX14, EHD3, ENA5, ENA2, ENA1, RSM10, NRG1, HEM13, BAP3,
VMS1, DET1, CDC34, PST1, EMC10, TGL2, UBC5, YDR061W, AIM7, DOS2, FMP16, PAA1, PET100, TVP23, RRP1, UBC13, GRX3, TVP15, ARX1, TMS1, YDR114C, MRX14, MRPL1, TRM1, DPB4,
SAC6, RUB1, SAN1, MKC7, TAF12, KGD2, CTH1, GIR2, RPA14, ACL4, NBP2, CWC15, SEC1, TAF10, CDC37, STB3, HSP42, HMO1, RSM24, UBC1, SDH4, CSN9, CDC1, CCT6, SLY1,
RVB1, NUP42, MSS116, REF2, SPC19, RAV2, YDR203W, COQ4, MSC2, GCD6, TCP1, MFB1, HTB1, PCF11, YDR230W, COX20, MRPL7, HSP78, CIA1, MSW1, GLO2, RRP45, MGP12, INM2, DPL1,
MHR1, ATP5, BFR2, PRO1, GPI11, HNT2, PMT7, SRB7, GIC2, SSF2, OMS1, MCM21, SWA2, DAD4, MRPL35, TIM11, YDR327W, SKP1, PEX3, GPI8, RQC1, MRPS28, FCF1, HXT7, HXT6,
MRP1, TRP4, SPC110, GGA1, VPS74, ATP17, LSM6, SDH6, ARO10, YRA1, UBA2, IAT4, SPT3, RPT3, URH1, RPB7, MRP20, DFM1, YDR415C, RPN9, TIF35, GPI17, PPM1, MRPL28, STP1,
RMT2, YDR476C, SNF1, PEX29, CWC21, VPS52, VPS60, MZM1, RSM28, ITR1, LPP1, GIN4, GNP1, YDR509W, SDH7, EMI1, GRX2, SLF1, EMI2, SNA2, QCR7, CAB1, FDC1, YDR541C, DSF1,
SIT1, PRB1, VMA8, RML2, FRD1, UTR2, CYC7, UTR4, RAD23, SPF1, BUD16, RIP1, TIM9, EDC3, VAC8, GLC3, VAB2, GIM4, NOP16, YER010C, PRE1, HEM14, BIM1, AFG3, RPN3,
SRB4, CHO1, GAL83, SMB1, CHZ1, MXR1, ISD11, RSM18, PIC2, PET117, THO1, ICL1, YER066C-A, RGI1, MRX1, ICP55, YER079W, AIM9, GET2, AIM10, TRP2, MET6, PUP3, UBC6, AST2,
GLE2, SCS2, GLO3, GLC7, YER134C, YER137C, COX15, DDI1, SPT2, CCA1, ADK2, TMT1, FMP10, PUG1, SNZ3, ZNF1, EMP47, RGD2, FMP32, FET5, YPT1, MOB2, AGX1, CAF16, EPL1,
SMX2, MDJ1, HSP12, IES1, SEC4, LOC1, YPI1, RPN11, YFR006W, YFH7, UBP6, MIC19, IOC3, CMK1, GSY1, IGD1, LSB3, HIS2, CDC14, QCR6, CDC26, RSC8, ERJ5, KEG1, IRC6,
MRX20, KGD4, PRE4, RET2, RPN12, HXK1, COS12, FZF1, RTG2, RAI1, RTF1, ANK1, TAN1, EMC4, SHE10, MTC3, VRG4, EDC1, NIF3, MDM34, YGL218W, YGL214W, SKI8, YPT32, SIP2,
COX13, COX4, YGL185C, GTS1, ATG1, BUD13, NUP49, YIP5, AIM14, PEX14, NUT1, MRF1, CEG1, RSM23, SOH1, MET13, NAB2, COQ8, SNF4, TAF6, NSA1, CUE3, YGL108C, RMD9, MLC1,
SEH1, SRM1, NBP35, MMS2, GUP1, MIY3, MPC1, HNM1, YGL069C, MNP1, ALG2, MRH4, DUO1, YBP2, RAD6, GEP7, SDS23, PRM8, RPT6, RNA15, DST1, YGL042C, YGL041C, HEM2, PNC1,
AGA2, CGR1, PIB2, GET1, CKB1, JAC1, SCL1, MPO1, COG7, EFM5, SWC4, CUL3, TFG2, STF2, SEC9, DPC29, YGR026W, MSP1, ERV1, ORM1, UFD1, YGR050C, MUP1, SPT4, YGR064W,
VHT1, UPF3, MRPL25, PAC10, TWF1, TOM20, GCD2, MRP13, PIL1, CTT1, PCP1, GTF1, SRB5, VMA21, VOA1, CLD1, YGR111W, SHY1, NUP57, PHB1, PRE9, LSB1, BTN2, NAT2, YGR153W,
MTR3, RTS3, GTR2, MRPS35, TRS65, CLC1, YIP1, CBP4, TIM13, YGR182C, QCR9, TYS1, TFG1, HGH1, CRH1, PDX1, XKS1, SKI6, PMT6, PCT1, CIR1, SER2, RSM27, YGR219W, MRPL9,
PHB2, NAS6, YHB1, MIC26, BRF1, CPD1, SOL4, PUP2, COQ6, APL6, BUD32, SAY1, YGR266W, RTT102, CAB4, MAL12, EFM1, CBP2, SBP1, GOS1, RIM4, AIM17, OTU2, MRP4, LAG1,
HSE1, OSH7, QCR10, TCD1, TIM10, STP2, DIA4, VPS29, ARD1, YSC84, YSC83, MAS2, VMA16, SLT2, PUT2, RRF1, DOG2, YHK8, COX6, FYV4, VMA22, PAN5, RRP3, NOP10, PTC7,
LRP1, SAM35, RTC3, RPF1, GAR1, YNG2, BIG1, GRE3, CDC12, GGA2, CTM1, UBA4, YHR112C, COX23, LSM12, CIA2, ECM14, IGO2, ARO9, SPS100, CRP1, MRPL6, SPO12, LIN1, THP2,
NMD3, CTR2, SVP26, GND1, IKI1, LNP1, AIM18, RPN10, PPX1, SET5, CRG1, COA1, GUT2, SSL2, CCT2, YIL141W, AXL2, TPM2, OM45, FKH1, MET18, RRT14, AYR1, QDR2, HIS5,
POR2, SDP1, HPM1, YIL108W, SLM1, FMC1, FYV10, RSM25, AIM19, CAB2, RCI37, SEC28, RPN2, SPO22, MAM33, RNR3, AGE2, GVP36, APQ12, CKA1, CAP2, EMC5, ATG45, TIM44, RPB3,
HIS6, NAS2, BET1, CFD1, SGN1, AIM21, DJP1, IST3, PRI1, DSN1, STS1, SEC11, INA22, YVH1, LYS1, NUC1, PRP21, ECM25, ACO2, MNN5, ATG36, GON7, MNN11, ATP12, PFD1,
KRE9, TOH1, QCR8, IDS2, TIM17, RPB4, LCB3, AIM23, GCD14, MTC1, ASF1, CCT7, PAM16, PHS1, MRPL49, CCT3, RPC17, NOP9, YJL009W, CCT8, CTK2, SYS1, COX16, PRE3, MRX12,
SAG1, APL1, POL31, SUI2, MHO1, SPC1, GPI14, YJR015W, MDE1, CPR7, PET191, NUP85, POL32, CDC8, RPA12, ARP3, YAE1, RFC2, HAM1, NPA3, OPI3, MOG1, HOC1, CDC11, MIR1,
YJR079W, AIM24, ACF4, YJR084W, TMH11, YJR087W, EMC2, FIP1, IME1, YJR096W, JJJ3, YJR098C, AIM25, RSM26, RSM7, YJR114W, TDA4, STE24, ILM1, ATP2, ENT3, STR2, XPT1, MCM22, TIM8,
YJR142W, MGM101, DAN1, COS9, YRA2, TRP3, CBT1, EMC3, ADD66, EAP1, YKT6, MIA40, MST1, SDS22, ACP1, HYM1, FAT3, MTR2, SPE1, COY1, STE3, MRPL38, YKL169C, MRP49, TPK3,
RCN1, RPS27A, RSM22, NNR2, MCR1, SDH1, RPT1, RPC25, LTV1, MRP8, SDH3, MRPL31, CMC1, SHE2, SSH4, SRP21, SBA1, APN1, RAD27, ABF1, KTI12, HAP4, UTP11, YJU3, YKL091C,
CAB3, CYT2, MDH1, PSG1, YNK1, YKL066W, YET1, MDM35, CSE4, ANR2, PRI2, VPS24, PTM1, UGP1, YKL033W-A, GPX1, CDC16, MAK11, SWD2, ATP7, ARC19, CAP1, MRP17, DID4, PAP1,
MRPL13, MEH1, RSC4, YKR012C, PRY2, YPT52, MIC60, YKR018C, RQT4, GMH1, DID2, KAE1, SHB17, PLN1, RHO4, TFA2, PAM17, CCP1, GPT2, BET3, AIM29, RPF2, DAD2, MRPL20, OMA1,
TVP38, SRP40, PTR2, MHT1, SDH2, RIX7, HSP104, POM33, HIF1, EMC6, SOF1, COX17, RTT109, DNM1, THI73, SSL1, PAM18, RLP24, LOT6, BRE2, MEU1, IRC25, SNF7, SED5, AAT2,
RSC58, COX12, FCF2, SPC3, FYV7, MEF1, FMP25, SIC1, EMP46, ARP6, GAA1, NYV1, ERG27, HOG1, AVL9, CLF1, TML25, SRN2, DCN1, CKI1, RKM5, SMD3, PCD1, MAS1, UPS2,
DPH5, CBF5, VTA1, TOS4, EMG1, SKG3, PEX13, HCR1, UPS1, NCW2, NMT1, PWP1, NOP56, PBA1, YKE2, COQ9, YLR202C, MSS51, QRI5, SEC13, PNP1, CLB4, CDC123, CPR6, YLR217W,
COA4, RSA3, UTP13, YLR225C, CDC42, YLR230W, LIP2, CSC1, GPN3, SSP120, GSY2, YPT6, SEC22, DCS1, SMD2, YLR279W, NNT1, GUF1, GCD7, SEC72, YLR294C, ATP14, YHC1, UBC12, IMH1,
YLR311C, ATG39, MRPL15, CDC3, SFH1, TMA10, CHS5, NUP2, DIC1, ORM2, TAL1, ILV5, ATG33, STE11, YLR363W-A, SSQ1, ARC18, CSR1, NAM2, STE23, COX8, VPS33, BLS1, PUN1, RPN13,
CRN1, CNA1, TSR2, LSM3, MRPL4, FPR4, GAB1, COX14, RSC9, NDI1, VAN1, TAF8, CTK3, COQ5, SEC65, CUE4, VPS9, YML094C-A, GIM5, PRE8, UFO1, ALO1, ATP18, DUS1, CFF1,
BET5, POB3, MFT1, OGG1, AIM32, GSF2, RCF1, YOX1, YML6, UNG1, PPZ1, TAF11, TRM9, MRPL39, TRM12, GLO1, YPT7, MIX17, AIM34, MVP1, TAF4, ADI1, HXT2, BUD22, UBC7,
MRPL3, YMR027W, TAP42, FAR8, RSF1, EIS1, SUB1, ARA2, NUP116, CSM3, RNA14, ARG7, ABF2, IRC21, VPS20, SEC14, NPL6, AIP1, UTP15, ATP25, SRT1, PGM2, SPG4, HFD1, MED11,
FOL3, MGR3, PKR1, RRB1, GID8, PSO2, RIM11, TIF34, YIM1, NUP53, AIM36, MRPS8, MME1, PAI3, SIP18, FPY1, SSO2, ADD37, MRPS17, SPG5, GYL1, MRPL24, RPL36A, VTI1, CLN1,
RAD14, TOM40, ERG12, MGL2, EFR3, SCJ1, ERG8, FSH2, MRPL44, MTF1, RNA1, TAF9, BCH1, COA6, GAD1, HOR7, COX7, TIF11, PPA2, URA10, DSK2, AEP2, MRPL33, GOT1, YMR294W-A,
GSR1, LIP1, YME2, YMR304C-A, SCW10, GLC8, ELP6, PRE5, YMR315W, DIA1, SNZ2, RPD3, LEM3, ATP11, DAL82, RFA2, ZIM17, KRI1, MRPS18, BXI1, TOS6, PUS4, RFC3, PCL1, SEC21,
MRPL10, GOR1, SEC2, LYP1, YNL266W, IST1, PDR17, YIF1, TEX1, MRPL17, NRD1, NAR1, PDR16, URE2, SSU72, IES2, RRG9, RIO2, NNR1, YNL193W, SRP1, MRPL19, YNL184C, MRPL22, PSD1,
BNI5, IGO1, CUZ1, GIM3, RPC31, SRV2, NAM9, EAF7, FYV6, TOM22, NRK1, ESBP6, MRP35, TOM70, DMA2, NOP15, YNL109W, YNL108C, MIC27, OCA1, RAS2, END3, SWS2, IMP4, MLF3,
LAT1, TOM7, ARP5, POR1, COX5A, COG5, YIP3, YNL040W, BDP1, IDH1, NCE103, BCL1, HHT2, HHF2, KTR5, SAM50, PBI2, ASI3, SIS1, MRP7, RLP7, CIT1, ATO2, ATG3, LRO1,
CSE2, SMM1, YNR021W, MRPL50, SEC12, ABZ1, SOL1, EGO4, ARC35, MRPS12, RSM19, MRX15, COQ2, TRM112, MSO1, YNR061C, YNR071C, MAN2, FRE7, DCP1, SPT20, PEX11, PSF3, CTR9, RRP40,
CDC33, BSC6, VPS68, HRP1, SKM1, MDY2, ZEO1, YOL107W, COQ3, PHM7, ATG19, ATP19, BRX1, DSC2, SDH5, NBA1, PRS5, YOL057W, THI20, AIM39, DDR2, GSH2, RRT8, PEX15, NOP12,
PRE6, MSE1, OPI10, SIL1, MDM38, IFM1, TSR4, TOS7, CMK2, YOL014W, MDM12, COQ10, CSI2, PFA4, UTP23, SLG1, ERP4, HSP10, SFM1, CYC2, YOR041C, CUE5, TOM6, DBP5, TMC1,
SGT1, LPL1, CKA2, CYT1, CDC21, UFE1, OST3, YVC1, VPS21, PTC5, ARF3, YOR102W, OST2, CIM1, TRS33, RPT5, GCY1, YOR121C, PFY1, LEO1, CAT5, IAH1, ORT1, YOR131C, PNO1,
MRPL23, ISN1, PUP1, PET123, SME1, GET4, SEY1, LCB4, DCS2, ALE1, HEM15, GAC1, TUF1, IES4, TOA1, LIP5, MCA1, NOC2, NPT1, RPB10, MGM1, AIM41, RCN2, MCT1, DSC3,
RPB8, MGE1, MET7, DGA1, SRL1, YOR248W, CLP1, TUM1, TMA16, SEC63, HNT3, RPT4, GCD1, RPN8, FSF1, YTM1, TPO4, CAF20, YOR277C, FSH3, PLP2, RDL2, MPD1, YOR289W, RRS1,
MUM3, MBF1, DGK1, PRO2, PUT4, MSC6, SNX3, PRT1, PRE10, SCP1, RAD17, NDD1, ALD4, YOR385W, SAM3, ATP15, DIM1, FUM1, CUB1, APM1, CLN2, YAH1, CIN2, RVB2, CET1,
CHP1, GRE1, CBP3, SRP72, PGC1, ETL1, OXR1, APL5, POS5, UIP4, RTC6, CBC2, MRPL40, COX10, OYE3, SVS1, BEM4, PET20, RRD2, ODC1, HHO1, SPC29, RNY1, MRP51, HOS3,
YPL108W, DPC25, MSD1, ELP4, INA17, MGR2, MSY1, PNG1, NOG1, YDC1, ELP3, RPS9A, ATP4, TIM50, MFM1, GRX5, LEE1, KTR6, ARL3, NOP4, PHO85, MRPS16, RET3, AIM45, ICL2,
TIF6, ATP20, CCL1, YOP1, CSR2, HTS1, TIP41, TIF5, MSF1, YPR050C, MAK3, NHP6A, YPR053C, SEC8, TFB4, BRR1, ARO7, FCY1, LTP1, OPY2, YPR076W, MRL1, GRS2, SUA7, SRP54,
RDS3, YPR099C, MRPL51, PRE2, YTH1, RPN7, RPC40, DBF20, MRI1, YPR123C, CTR1, SCD6, NAT3, SPN1, TOM5, LOA1, RRP15, YPR148C, NCE102, PIN3, NCA2, GPH1, RHO1, MRP2, YPR172W,
BET2, AOS1, SMX3, RPO26, MLC2, QCR2, AI5_BETA, VAR1, SCEI, ECM1, BOL3, PTA1, RBG1, POP5, SNC1, SAW1, CCR4, TPD3, NTG1, MDM10, SPO7, ERP2, RFA1, SEN34, UIP3,
SFT2, SCS22, MAP2, MRP21, PET112, PRS4, CMC2, SHP1, PTH2, PTC3, PIN4, SEC17, COR1, PRE7, ERD2, MRPL16, YBL036C, PET9, LSM2, NCL1, HAP3, LAA2, ALK2, LDB7, HTA2,
COQ1, RCR1, UGA2, HHF1, HHT1, GRX7, CPP1, POA1, SCO2, ETR1, CDS1, PDX3, CSG2, SCO1, ATP3, CST26, REB1, RFS1, TRM7, YBR062C, NRG2, BAP2, YBR071W, HSP26, RPG1,
SEC18, YBR085C-A, RFC5, POL30, TRL1, EXO70, PSF2, ARG2, YJL067W, MPM1, DLS1, YJL064W, MRPL8, COA3, LOG1, TIM54, PEP8, CHM7, AIM22, SNX4, TAD2, BET4, MAD2, YCL012C, EGO2,
PCC1, IMP21, YER053C-A, YHR050W-A, YLR154W-E, HSK3, YLR285C-A, YLR361C-A, YSF3, GIP2, VMA9, MCO10, COA2, SPO24, MNC1, DPC13, ATG44, MRA1, YPR145C-A, YAL059C-A, YBR056C-B, YDL086C-A, YEL050W-A, YEL020C-B, YER067C-A,
YFR010W-A, YFR036W-A, YFR052C-A, YHL030W-A, YHR137C-A, YIL156W-A, YIL021C-A, YKL156C-A, YKR035C, YLR163W-A, YOR073W-A, YPR160C-A

RNA-seq analysis - WT vs TF Deletion (indirect evidence; Loll-Krippleber 2017, PMID 28916784). Strain BY4741. Condition: Grown overnight in SDI50 (1.7% yeast nitrogen base lacking inositol, 5% ammonium sulfate, 2% dextrose, 50 μM inositol, and 1 mM choline), after which diluted and grown in SDI50 at 30 °C to an absorbance of 0.7 at 600 nm. Transcription factor gene deletion. Genes positively regulated (1235):
NHP6B, YBR090C, PHO3, PHO5, VPS15, VID24, AIM3, CYC8, RAD16, LYS2, TEF2, VMA2, MEC1, IRA1, ADH5, TBS1, SPP381, RIB7, ICS2, AMN1, SMY2, RPS6B, PCH2, RPS9B, RPL21A,
MCM7, COS111, DUR12, PYC2, PDB1, PCS60, AAG1, RRT2, ARO4, MTC4, YBR259W, SHM1, RIF1, PPS1, YBR287W, VBA2, SUL1, PCA1, PHO89, MAL31, MRC1, GFD2, HIS4, YCL021W-A, BUD3,
YCL002C, SAT4, POL4, YCR018C-A, PMP1, RPS14A, BPH1, SNT1, TAF2, TVS1, ATG15, SSK22, SRB8, ABP1, MSH3, CDC39, RDS1, AAD3, AAD4, ADY3, GUD1, BRE4, SSB1, YDL228C, WHI4,
GDH2, YCX1, SEC31, SNF3, UFD2, YDL185C-A, VMA1, AIT1, GLT1, NRP1, DHH1, YDL159W-A, CMR1, CLB3, MSH5, LDB17, COP1, RPO21, RGT2, RPL41B, CDC53, YDL129W, CDC48, CYK3, TRM3,
SUB2, RPS16B, RPL13A, RPP1A, VAM6, RPL31A, AHK1, IDP1, SYO1, USO1, STP4, SIR2, PRM7, BSC1, GPR1, SLX5, SNQ2, RPL4B, KCS1, SES1, REG1, MRH1, LYS14, KRS1, DBF4,
TPS2, SED1, VPS41, PDC2, AFR1, VTC5, DNF2, YDR094W, GIS1, MSH6, STE5, SPO71, KIN1, ARO1, MTC5, YCF1, HPR1, DOP1, SWI5, YDR149C, NUM1, YDR154C, CPR1, HOM2, SAC3,
SSY1, SEC7, SCC2, ATC1, SND1, EBS1, MSS4, ADR1, YDR222W, CRF1, HTA1, SIR4, IVY1, AMD2, PRP28, VHS1, PAM1, EXG2, DIN7, CCC2, YDR274C, MTH1, PHM6, GCN2, SSD1,
CFT1, SUM1, YSP2, IRC3, SWR1, MSN5, YDR340W, YDR341C, HXT3, SBE2, CNL1, EAF1, ESC2, MOR1, RGA2, RPP2B, EFT2, SAC7, SXM1, HPT1, TRS120, SIZ1, STE14, SYF1, YDR417C,
RPL12B, HKR1, APT2, YDR442W, SSN2, YDR444W, ADA2, PPN1, GUK1, TOM1, MFA1, SPP41, JIP4, PHO8, KRE2, PAC11, VPS3, RPL37B, FPR2, URC2, APA2, YRF1-1, YEL077C, CIN8, POL5,
RPL12A, GLY1, YEL045C, MCM3, YEL025C, YEL023C, GEA2, PMP2, MIT1, YND1, SEC3, SBH2, YAT2, MIG3, ERG28, MEI4, SAP1, HIS1, FCY2, HMF1, PCL6, FCY22, CEM1, VHR2, ARG56,
VTC1, PTP3, DOT6, PTC2, SHC1, UBP9, RPS8B, NUP157, KAP123, SWI4, BOI2, SPR6, RPL23B, RSP5, SAK1, PMD1, GDI1, YER138W-A, MAG1, YER152C, BEM2, YER158C, CHD1, PAB1, DNF1,
BCK2, RPH1, RAD3, BRR2, YRF1-2, YFL066C, AQY3, ALR2, SWP82, LAM5, ACT1, TUB2, RPO41, RPL22B, RIM15, SMC1, BLM10, VTC2, MSH4, GCN20, AIP5, FAB1, CSS2, MET10, SMC2,
RPL2A, RPL29, PHO4, IRC5, SAP155, MNT2, GUS1, DOC1, ADE57, SAP4, KIP3, CLG1, NCS6, MIG2, CHC1, ARO8, MDS3, GCN1, IME4, RPS26A, TPN1, TOS3, XRN1, HUR1, PMR1,
RAD54, SUT1, ARI1, AMS1, INO80, RPL9A, HUL5, YGL140C, RPL1B, ITC1, SNT2, SCS3, RPS2, CDC20, YGL114W, LSG1, PAN2, SPC105, NUP145, YGL081W, RPL7A, HSF1, VIR1, MIG1, RPL24A,
TRP5, ALK1, KAP122, PUF4, PDR1, LEU1, PMA1, PMC1, YGR017W, KSS1, RSC1, ADE6, ART5, ROM1, NNF2, UTP22, DBF2, VAS1, ASK10, ESP1, CLB1, SPT6, MEP1, VSB1, CAF130,
SKN1, ECL1, RPL24B, CHO2, NSR1, YGR160W, TIF4631, PSD2, YGR176W, RNR4, UBR1, BUB1, YPP1, RPS0A, CCH1, CRM1, AZR1, PHO81, YGR237C, PFK1, LSC2, SDA1, MGA1, RIE1, GND2,
RAD2, YGR259C, TNA1, MES1, YGR269W, YTA7, SLH1, TAF1, SCW4, YOR1, ZUO1, IMA1, YRF1-3, YHL050C, VMR1, RPL8A, ECM29, OCA5, WSC4, YHL026C, RPS20, PRS3, STE20, GPA1, RPL27A,
DED81, YHR020W, YHR022C, MYO1, DAP2, YHI9, ERC1, SRB2, NCP1, SSZ1, OSH3, NMD2, YHR078W, IRE1, LAM4, KSP1, HXT1, SFB3, KIC1, SBE22, SET1, YHR131C, SPL2, RPL42B, YHR145C,
SKG6, MTC6, LAM1, SOL3, DNA2, PRP8, STB5, OYE2, KOG1, GPI16, NVJ1, AIM46, RPS4B, MNL1, SCH9, SKN7, YHR210C, PHO12, YHR218W, YHR219W, YIL177C, VTH1, CSS1, NIT1, BNR1,
ESL1, MLP2, RPL40A, SLN1, ASG1, TAO3, STH1, SIM1, POG1, RPI1, NUP159, HOS4, KTR7, SDS3, SER33, YIL067C, YIL060W, YIL054W, RPL34B, MET30, SSM4, IRR1, RPL2B, VID28, FAA3,
INP51, MPH1, DAL1, MGA2, NRE1, YJL225C, YJL213W, LAA1, PHO90, ELO1, CDC6, RPL39, BUD19, HAL5, HSP150, FAR1, VPS35, YAK1, MRS3, URA2, TRK1, PBS2, SPT10, LSM1, NCA3,
UTP10, PRM10, YJL107C, GSH1, SAP185, BCK1, RNR2, TPH3, VTC4, CYR1, MPP10, ILV3, REC107, BNA1, RBH2, GEA1, RAV1, URB2, SSC1, CBF1, TOR1, BNA2, BIR1, BUD4, RPS5,
RSF2, NMD5, MET5, IML1, HOM6, HIR3, RPS4A, HMS2, BAT2, DAN4, DAL5, AAD10, FRE2, URA1, OXP1, UBA1, STE6, LOS1, TOR2, PTK1, PEX1, PXA2, PRS1, LST4, SNU114,
NNK1, KDX1, APE2, CTK1, MYO3, DGR2, OAC1, HAP4, SEG2, GFA1, APE1, HSL1, BUD2, SMY1, MSN4, NUP120, TMA19, DEF1, RGT1, YKL030W, MAE1, URA6, SPT23, PUT3, URB1,
UFD4, ALY1, SAP190, SPO14, UTH1, DYN1, RPS21A, GLG1, TIF1, KTR2, OAF3, SIS2, YKR075C, ECM4, TRZ1, NUP133, TGL4, MLP1, ESL2, UBP11, BAS1, SIR1, YLL067C, YLL066C, GTT2,
YLL056C, FRE6, LDB18, YBT1, RPL8B, VPS13, UBI4, ENT4, SPA2, COX19, DPS1, BPT1, PUF3, YEH1, PSR1, SFI1, UBR2, RPL15A, YLR030W, RAD5, RIC1, AFB1, NFG1, TRX1, PDC1,
STU2, YLR046C, FRE8, OSW2, SPT8, LAM6, RFU1, BOS1, RAX2, SMC4, CSF1, GIS3, IOC2, KIN2, CHA4, REA1, YLR108C, CFT2, MSL5, ZRT2, ACE2, NHA1, YLR149C-A, STM1, ACS2,
ASP3-1, ASP3-2, ASP3-3, ASP3-4, RPS31, YLR179C, ATG26, MMR1, IFH1, UCC1, IRC20, YEF3, YLR257W, RPS28B, PDR8, YCS4, PIG1, MCM5, YLR278C, CTS1, YLR297W, ECM38, STT4, CDC25, MMS22,
YLR339C, RPP0, FKS1, GAS2, RPL26A, BUD8, ROM2, SMC6, IKI3, SKI2, DUS3, VIP1, YLR419W, DCK1, TUS1, SEN1, IMD3, ECM30, SIR3, LEU3, FMP27, YRF1-4, YRF1-5, YML133C, YML131W,
ERG13, NAB6, YML116W-A, ATR1, ZDS2, MDM1, NUP188, YML082W, TDA9, HMG1, RPL6A, DAK1, ORC1, RPS1B, PIF1, NTE1, HUG1, IMD4, GAL80, RSE1, RRN11, SRC1, USA1, NSE5, GIS4,
YML003W, VRL1, PLB1, CLU1, HOF1, MSN2, YMR046W-A, STB2, NAT4, PDS5, NAM7, MUB1, LAF1, YPK2, YKU80, ILV2, ASC1, ASI1, YMR119W-A, EPO1, ECM16, GAT2, RPL13B, RPS16A, DNF3,
INP2, MLH1, EAR1, DDR48, YMR173W-A, ECM5, RGM1, RTP1, GCV2, SGS1, YMR196W, CIK1, ERG2, PFK2, HFA1, CEF1, SKY1, GUA1, ESC1, ORA1, RRP5, PEP5, FUS2, RPL20A, RKR1,
GTO3, PET111, TRM732, TPS3, RRN9, ZDS1, FCP1, CAT8, YKU70, UBP15, PSE1, TGL3, ADH6, YRF1-6, RPS19B, CLA4, MON2, YNL296W, RIM21, TOF1, BNI1, PIK1, POL2, ORC5, SIP3,
FOL1, RTC4, RAD50, MPA43, SUI1, SLA2, ATG2, LAP3, KEX2, SIN4, YNL234W, JJJ1, POP1, PPN2, SSB2, SPS18, PSY2, GCR2, SWT21, UBP10, RHO5, YNL179C, TDA7, APC1, YNL171C,
RIA1, YGP1, ALF1, MPF1, AAH1, YNL140C, THO2, YNL134C, FAR11, SPC98, NMA111, DCP2, DBP2, INP52, POL1, APP1, NST1, TOP2, TCB2, MKT1, APJ1, RPL16B, FKH2, SUN4, AQR1,
YNL058C, YNL057W, VAC7, MSG5, BOP3, FAP1, HDA1, HEF3, SPO1, PHO91, ACC1, ARE2, SSK2, PET494, LYS9, BRE5, NOG2, HOL1, YNR066C, YNR068C, BSC5, BDS1, NOP8, RIB4, PPM2,
ARG8, RTC1, PFK27, ALR1, RPL25, MDH2, RPL18A, RRI2, MSN1, MSB4, WSC3, NDJ1, ITR2, PKH2, SDD3, DUF1, IRA2, RTG1, CRT10, ARG1, YOL046C, PSK2, SMC5, SIN3, SGT2,
AUS1, ROD1, DDL1, EXO1, AKR2, WHI2, STD1, YOR050C, VHS3, YOR055W, NOB1, ASE1, YOR062C, RPL3, MSA1, NRT1, DIA2, LPX1, CMR2, RKI1, RPS7A, RGS2, LEU9, INP53, CEX1,
AZF1, RPO31, RIO1, UBP2, RGA1, EFT1, SIA1, ELG1, RPB2, PDR5, NFI1, PNS1, YRR1, YRM1, RPS30B, MSB1, ULS1, RET1, ODC2, HER1, KIN4, IRC13, ABP140, NAT5, VPH1,
SNF2, YPK9, RPS10A, BUD7, YOR302W, CPA1, ISW2, MCH5, SFG1, LDB19, FRT1, YOR325W, MYO2, PDR10, SCD5, MIP1, ALA1, KRE5, TEA1, YOR338W, RPA190, TYE7, YOR345C, REV1, VTS1,
PIP2, RPS12, MRS6, GPB1, GDH1, YRF1-7, FEX2, SAM4, PLC1, GYP5, IQG1, FAS2, NEW1, FLC1, RPL1A, BMS1, YPL216W, RSA1, MRN1, RTT10, CTI6, PPQ1, REV3, MLH3, CDC60,
AIM44, KIP2, PEP4, RAD53, YPL150W, ATG5, PPT2, PXA1, FRK1, GIP3, RPL5, KAP120, DBP1, BEM3, GDE1, SSE1, SYH1, SSU1, RPS6A, RLM1, YPL088W, SEC16, MOT1, RPL21B, GCR1,
YTA6, MUK1, HTC1, ALD6, PDR12, DIG1, CAM1, SSN3, PMA2, SVL3, SKS1, MET12, RAD1, VTC3, CTF19, IRC15, HST2, CIP1, RRP12, CHL1, CIT3, YPR002C-A, HAA1, RPA135, AGC1,
SDD4, GLN1, RPL43A, YPR044C, ATG11, SPE3, TKL1, TEF1, SYT1, LEC1, FHL1, MRD1, RGC1, HOB2, CLB2, CLB5, THI22, AXL1, YPR127W, RPS23B, MEP3, TAZ1, TPO3, TDA6, MMS1,
JIP5, CSA1, DPB2, DPM1, GDB1, SKI3, HPA2, OPT2, YPR202W, COX2, GDH3, OAF1, CLN3, CDC19, FUN19, GIP4, MYO4, LTE1, FUN30, PSK1, EFB1, VPS8, KIN3, SWH1, PHO11,
YBL113C, YBL111C, YBL107W-A, SRO77, PKC1, ECM21, BRN1, MRX3, YBL094C, RPL32, TEL1, BOI1, CDC27, YBL081W, NUP170, YBL077W, ILS1, RPS8A, UBP13, SEF1, KIP1, SKT5, TOD6, SAS3, EDE1,
ECM13, FUI1, URA7, POL12, STU1, YBL029W, RPL19B, FUS3, FMT1, PDR3, UTP20, NTH2, FLR1, IPP1, MNN2, KAP104, FUR4, OLA1, YPK3, RPL4A, CHS2, QDR3, GIP1, ZTA1, RPS11B,
REG2, YRO2, PRP6, PFF1, ECM33, SPT7, MIS1, RPL19A, SRS2, SIP4, ARG3, ALY2, IML2, SCP160, PRY1, PRY3, MTR4, SDH9, GYP6, NUP192, VPS53, NFT1, YPR204W, YCR024C-B, YDR246W-A,
MCO6, YLR154C-H, YLR264C-A, YLR342W-A, MIP6, YRF1-8, YOR192C-C, YLR157W-D, YLR157W-E, MIN9, YAL037C-B, YAL031W-A, YBL113W-A, YDR464C-A, YEL053W-A, YER068C-A, YER165C-A, YER190C-A, YFR009W-A, YGL123C-A, YGR296C-A, YHR063W-A, YHR165W-A, YIL115W-A, YJL026C-A,
YKR075W-A, YLL067W-A, YLL066W-A, YLL044W, YLR466C-A, YML133W-A, YMR141W-A, YNL339W-A, YOR108C-A, YOR335W-A

RNA-seq analysis - WT vs TF Deletion (indirect evidence; Loll-Krippleber 2017, PMID 28916784). Strain BY4741. Condition: Strains were grown in standard minimal media [YNB: 1.7 g/l Difco™ yeast nitrogen base without amino acids and ammonium sulphate (Difco Laboratories), 5 g/l ammonium sulphate and 1% D-glucose], supplemented with the appropriate amino acids and/or bases for plasmid selection. The media used for anaerobic growth were supplemented with 1% (v/v) Tween 80 (polyethylene sorbitan mono-oleate) and 80 μg/ml ergosterol in Tergitol NP40/ethanol (1:1, v/v). Genes positively regulated (1495):
NHP6B, YBR090C, PHO3, PHO5, VPS15, VID24, SND3, AIM3, CYC8, RAD16, LYS2, TEF2, VMA2, HSL7, MEC1, IRA1, ADH5, TBS1, SPP381, RIB7, ICS2, AMN1, SSE2, SMY2, DTR1,
